PTGDS
Organism: Homo sapiens

Complexes listed under this subunit:
- PGD2_byPTGDS: PTGDS x2 [CellChatDB, CellPhoneDB, PDB; PDB:4orx, PDB:3o2y, PDB:4os0, PDB:4orw, PDB:4ory, PDB:4oru, PDB:4ors, PDB:4os8]